Regulon: GlmR regulon
Organism: Shewanella frigidimarina NCIMB 400
Source: RegPrecise 3
Regulator type: Transcription factor
Regulation mode: repressor
Size: 2 genes in 1 operons
Method: comparative genomics reconstruction; positions are relative to the first gene's start codon
Biological process: Lipopolysaccharide biosynthesis
Effector: Glucosamine-6-phosphate
Regulator family: DeoR
Regulator locus tag: Sfri_4041
Regulog: GlmR - Shewanellaceae

Regulated operons:
- glmR-glmS. Site: ATCTTTCGTTTCGAAACTT at -41 (score 6.4). Genes: glmR (Sfri_4041): Transcriptional regulator of glmS gene, DeoR family; glmS (Sfri_4040): Glucosamine--fructose-6-phosphate aminotransferase [isomerizing] (EC 2.6.1.16).
